A compound

Properties
* Formula: C10H16N6O9P2
* Exact mass: 426.0454
* Mol weight: 426.22

Reactions
* dZMP + ATP <=> this compound + ADP (R12852, EC 2.7.4.8)
* this compound + ATP <=> dZTP + ADP (R12853, EC 2.7.4.6)

Pathways
* Purine metabolism (map00230)

The compound described above: dZDP
KEGG compound C22442
Also called: 2-Amino-2'-deoxyadenosine 5'-diphosphate

Cross-references
* PubChem: 497619801
